Causal activity model. Organism: Mus musculus.

1. activity of Hmga1 [PMID 16870469]
   occurs in: retina [PMID 16870469]

2. protein binding, enabled by Stip1 [PMID 16870469]
   occurs in: nucleus [PMID 16870469]

3. protein binding, enabled by Hmga1 [PMID 16870469]
   occurs in: nucleus [PMID 16870469]

Gene products: Hmga1, Stip1

Model: Hmga1 mouse PMID:16870469